Guanosine Triphosphate
Oryctolagus cuniculus, Comparative Toxicogenomics Database, MeSH D006160

Interactions in context:
- Risedronic Acid results in increased abundance of [Guanosine Triphosphate binds to RAC1 protein] (PMID 16734383)
- Risedronic Acid results in increased abundance of [Guanosine Triphosphate binds to RHOA protein] (PMID 16734383)
